PTGS2 (Homo sapiens): relations recorded in PhosphoSitePlus

PTGS2 has its phosphorylation controlled by FYN [PMID 24970799]; LYN [PMID 24970799].